RAS activation.Angiotensin II and AT1R are key molecules of the major deleterious pathway in the cardiovascular system
The Counter Regulatory Axis of the Lung Renin-Angiotensin System in Severe COVID-19: Pathophysiology and Clinical Implications. Filippos Triposkiadis, et al. Heart Lung Circ. 2020 Dec 9 ;30(6):786-794. PMC7831862, F1

RAS activation.Angiotensin II and AT1R are key molecules of the major deleterious pathway in the cardiovascular system. Counteracting pathways with a cardiovascular protective property also exist. There are controversies about the effects of AT2R signalling, which are indicated by grey italic characters.Abbreviations: ARB, angiotensin receptor blocker; AT1R, angiotensin type one receptor; AT2R, angiotensin type two receptor; AT3R, angiotensin type three receptor; AT4R, angiotensin type four receptor; CAGE, chymostatin-sensitive angiotensin-II-generating enzyme; Mas, Mas receptor; MMP-8, matrix metalloproteinase-8; NEP, neutral endopeptidase; PCP, prolyl carboxypeptidase; POP, prolyl oligopeptidase; RAS, renin-angiotensin system; VSMC, vascular smooth muscle cell.Otto CM. Heart. 2017;103:1305–07 [].
